MNXR161367: Phospholipid: diacylglycerol acyltransferase (16:1(9Z)/16:1(9Z)/18:3(6Z,9Z,12Z))

Reaction: 1-18:2(9Z,12Z)-2-lysophosphatidylethanolamine (MNXM1091656) + Triacylglycerol (16:1(9Z)/16:1(9Z)/18:3(6Z,9Z,12Z)) (MNXM1094198) = Phosphatidylethanolamine(18:2(9Z,12Z)/18:3(6Z,9Z,12Z)) (MNXM1093894) + 1,2-Diacyl-sn-glycerol (dihexadec-9-enoyl, n-C16:1) (MNXM3774)
Not balanced or not checked.
Compounds:
- 1-18:2(9Z,12Z)-2-lysophosphatidylethanolamine (MNXM1091656; biggM:1agpe182)
- Triacylglycerol (16:1(9Z)/16:1(9Z)/18:3(6Z,9Z,12Z)) (MNXM1094198; biggM:tag1619Z1619Z183n6)
- Phosphatidylethanolamine(18:2(9Z,12Z)/18:3(6Z,9Z,12Z)) (MNXM1093894; biggM:pe182n6183n6)
- 1,2-Diacyl-sn-glycerol (dihexadec-9-enoyl, n-C16:1) (MNXM3774; biggM:12dgr161), C35H64O5, charge 0, SMILES CCCCCCC=CCCCCCCCC(=O)OCC(CO)OC(=O)CCCCCCCC=CCCCCCC

The same reaction in each source database:
- BiGG PLDAGAT_HDE_HDE_GLNA_PE_13_c (Phospholipid: diacylglycerol acyltransferase (16:1(9Z)/16:1(9Z)/18:3(6Z,9Z,12Z))): 1-18:2(9Z,12Z)-2-lysophosphatidylethanolamine + Triacylglycerol (16:1(9Z)/16:1(9Z)/18:3(6Z,9Z,12Z)) = 1,2-Diacyl-sn-glycerol (dihexadec-9-enoyl, n-C16:1) + Phosphatidylethanolamine(18:2(9Z,12Z)/18:3(6Z,9Z,12Z))
